Pathway figure: Pathway Based Analysis of Genes and Interactions Influencing Porcine Testis Samples from Boars with Divergent Androstenone Content in Back Fat
Paper: Pathway Based Analysis of Genes and Interactions Influencing Porcine Testis Samples from Boars with Divergent Androstenone Content in Back Fat. Sudeep Sahadevan, et al. PLoS One. 2014;9(3):e91077. PMC3948775, F9
Automatic matches of the figure's words to Homo sapiens gene names (unchecked): AGA, GALE, PRKACA, TES

Caption: Legend: Interactions inside each pathway shows the significant interactions from analysis with genes as nodes and significant KEGG pathway interactions as edges. Blue diamond nodes: pathways that might be involved in steroidogenesis, but not found in results. Cyan colored nodes: chemical compound or molecules synthesized in pathways. Purple node: external stimulus in the form of hormone signaling. Grey solid edges: hypothetical interactions based on information from literature. Very light blue circular nodes: genes involved in significant interactions. Red dashed edges: interactions positive and significant in HA samples, positive in LA samples. Orange solid edges: interactions positive in HA samples, negative and significant in LA samples. Orange dashed edges: interactions negative in HA samples, negative and significant in LA samples. Dark green solid edges: interactions positive and significant in LA samples, negative in HA samples. Dark green dashed edges: interactions positive and significant in LA samples, positive in HA samples. Light green solid edges: interactions positive in LA samples, negative and significant in HA samples. Light green dashed edges: interactions negative in LA samples, negative and significant in HA samples. In HA animals, steroid synthesis and androstenone synthesis might be activated by cAMP-PKC signaling and further boosted by de novo cholesterol synthesis by virtue of an active fatty acid metabolism pathway and anti lipid peroxidation activity of members of glutathione metabolism pathway. In LA animals steroid hormone synthesis and androstenone synthesis could have been affected by weak cAMP-PKA signaling and inhibition of steroidogenesis by ceramides synthesized from sphingolipid metabolic pathway.
